A compound

[Properties]
* Formula: C6H11N2O3R

[Reactions]
* N5-Acyl-L-ornithine ester + H2O <=> this compound + Alcohol (R04070, EC 3.1.1.48)

This compound is N5-Acyl-L-ornithine.
KEGG compound C02858

[Comment]
* Generic compound in reaction hierarchy

[Cross-references]
* PubChem: 5796
* ChEBI: 17339
